Possible Homo sapiens genes, matched automatically to the figure's text: CD40, CD4, CD28, TAP2, TAP1

Caption: Optimal antigen processing and presentation by DCs is important for effective immune-mediated tumor cell destruction []. Antigens enter DCs through multiple mechanisms, including endocytosis, phagocytosis, pinocytosis, and receptor-mediated uptake. These antigens are processed by DCs into peptide fragments (epitopes) before being loaded onto MHC class I molecules through cross priming or MHC class II molecules through the classical exogenous presentation pathway. T cell recognition of these epitopes occurs via binding between the TCR and the peptide-MHC complex on the DC. Following epitope recognition, CD40L expressed by CD4+ T cells activates DC-expressed CD40 to promote DC maturation and IL-12 secretion. This subsequently stimulates CD28 signaling and activation of CD8+ T cells. When the TCR of an effector CD8+ T cell binds to a tumor cell, an immunological synapse forms and lytic granules are secreted by the effector CD8+ T cell, resulting in tumor cell destruction. Note: Cytosolic and vacuolar pathways for cross-presentation have been described. The figure presents the cytosolic pathway as it has been suggested this is the predominant pathway for cross-presentation []. [Figure adapted with permission of the Journal of Clinical Investigation, from “Therapeutic Cancer Vaccines,” Cornelis J.M. Melief et al, Volume 125, Issue 9, 2015; permission conveyed through Copyright Clearance Center, Inc.] CD cluster of differentiation, CLIP class II-associated invariant chain peptide, DC dendritic cell, ER endoplasmic reticulum, FasL Fas ligand, IL interleukin, MHC major histocompatibility complex, SLP synthetic long peptide, TAP transporter of antigen processing, TCR T cell receptor, TNF tumor necrosis factor, TRAIL TNF-related apoptosis-inducing ligand
Paper: Vaccine Therapies for Cancer: Then and Now. Michael A. Morse, et al. Target Oncol. 2021;16(2):121-152. PMC7845582, F2
Pathway figure: Vaccine Therapies for Cancer: Then and Now
